Organism: Hydrangea macrophylla (Bigleaf hydrangea) (Viburnum macrophyllum)

Member: Chalcone synthase, gene CHS, UniProt O82144, EC 2.3.1.74
  (E)-4-coumaroyl-CoA + 3 malonyl-CoA + 3 H(+) = 2',4,4',6'-tetrahydroxychalcone + 3 CO2 + 4 CoA [RHEA:11128]
  Function: The primary product of this enzyme is 4,2',4',6'-tetrahydroxychalcone (also termed naringenin-chalcone or chalcone) which can under specific conditions spontaneously isomerize into naringenin.

Pathway: flavonoid biosynthesis (secondary metabolite biosynthesis) in Hydrangea macrophylla (Bigleaf hydrangea) (Viburnum macrophyllum).
